# 5-[(4-Hydroxyphenyl)methyl]-4,4-dimethylpyrrolidine-2,3-dione
KEGG compound C22331
Also called: Pre-mycofactocinone; PMFT

## Properties
  Formula: C13H15NO3
  Exact mass: 233.1052
  Mol weight: 233.26

## Reactions
  3-Amino-5-[(4-hydroxyphenyl)methyl]-4,4-dimethylpyrrolidin-2-one + Oxygen + H2O <=> 5-[(4-Hydroxyphenyl)methyl]-4,4-dimethylpyrrolidine-2,3-dione + Ammonia + Hydrogen peroxide (R12684, EC 1.4.3.26)
  5-[(4-Hydroxyphenyl)methyl]-3-imino-4,4-dimethylpyrrolidin-2-one + H2O <=> 5-[(4-Hydroxyphenyl)methyl]-4,4-dimethylpyrrolidine-2,3-dione + Ammonia (R12686, EC 1.4.3.26)

## Cross-references
  PubChem: 497619691
